Drug: Macitentan (JAN/USAN)
KEGG drug D10135
Also called: Opsumit (TN)

[Properties]
* Formula: C19H20Br2N6O4S
* Exact mass: 585.9634
* Mol weight: 588.28

[Efficacy]
* Antihypertensive, Endothelin receptor antagonist

[Diseases]
* Pulmonary arterial hypertension

[Targets]
* EDNR

[Pathways of the targets]
* Neuroactive ligand-receptor interaction (hsa04080)
* Vascular smooth muscle contraction (hsa04270)

[Metabolism]
* Enzyme: CYP3A4

[Class]
* Cardiovascular agent
* DG01502  Endothelin receptor antagonist
* Metabolizing enzyme substrate
* DG01633  CYP3A/CYP3A4 substrate
* DG02913  CYP3A4 substrate

[Classification]
* Anatomical Therapeutic Chemical (ATC) classification > C CARDIOVASCULAR SYSTEM > C02 ANTIHYPERTENSIVES > C02K OTHER ANTIHYPERTENSIVES > C02KX Antihypertensives for pulmonary arterial hypertension > C02KX04 Macitentan
* USP drug classification > Respiratory Tract/Pulmonary Agents > Pulmonary Antihypertensives > Endothelin Receptor Antagonists > Macitentan
* Therapeutic category of drugs in Japan > 2  Agents affecting individual organs > 21  Cardiovascular agents > 219  Miscellaneous > 2190  Miscellaneous
* Drug groups > Cardiovascular agent > DG01502  Endothelin receptor antagonist
* Drug groups > Metabolizing enzyme substrate > DG01633  CYP3A/CYP3A4 substrate > DG02913  CYP3A4 substrate
* Target-based classification of drugs > G Protein-coupled receptors > Rhodopsin family > Endothelin > EDNR
* New drug approvals in the USA [br08319.html] > New molecular entities and new therapeutic biological products
* New drug approvals in Europe [br08329.html] > European public assessment reports (EPAR) authorised medicine
* New drug approvals in Japan [br08318.html] > Drugs with new active ingredients
* New drug approvals in the USA, Europe and Japan [br08328.html] > Approval dates by FDA, EMA and PMDA
* Drug metabolizing enzymes and transporters [br08309.html] > Drug metabolizing enzymes

[Comment]
* Pulmonary arterial hypertension, idiopathic pulmonary fibrosis, oncology
* Therapeutic category: 2190
* ATC code: C02KX04
* Product: D10135<JP/US>
* Product (mixture): D12963<JP/US>

[Cross-references]
* CAS: 441798-33-0
* PubChem: 135626853
* ChEBI: 76607
* LigandBox: D10135
